Pathway figure: Structure of key sphingolipid molecules
Paper: Sphingolipid Metabolic Pathway: An Overview of Major Roles Played in Human Diseases. Raghavendra Pralhada Rao, et al. J Lipids. 2013;2013:178910. PMC3747619, F1

Caption: Structure of key sphingolipid molecules. All sphingolipids are comprised of a sphingoid base, and in mammals sphingosine (mainly C-18) is the major sphingoid base (a). A long chain fatty acid attached to sphingosine through amide linkage forms ceramide (b). Complex sphingolipids are obtained by replacement of hydrogen group of ceramide (H*) with various functional head groups (represented as R group in (e)). Complex sphingolipids vary in the nature of the polar head groups. For example, in sphingomyelin the head group is phosphocholine whereas in glycosphingolipids the head group could be one or more sugar residues. The phosphorylated derivatives, namely, sphingosine-1-phosphate (c) and ceramide 1 phosphate (d), are obtained by action of respective kinases on sphingosine and sphingosine-1-phosphate.
